Pathway figure: Pathway analysis shows the identified proteins and their respective interactions
Paper: Cerebrospinal Fluid Proteomics For Identification Of α2-Macroglobulin As A Potential Biomarker To Monitor Pharmacological Therapeutic Efficacy In Dopamine Dictated Disease States Of Parkinson’s Disease And Schizophrenia. Ashish Kumar Gupta, et al. Neuropsychiatr Dis Treat. 2019;15:2853-2867. PMC6781638, F4
Automatic matches of the figure's words to Homo sapiens gene names (unchecked): SHANK3, RGS4, NDUFB11, NDUFS5, NDUFS1, GRM3, DTNBP1, SNAP91, NDUFS2, GIGYF2, NRGN, SCZD6, APOE, NDUFV3, STAG1, ZNF536, DPYD, SCZD10, SYN2, RTN4R, DRD4, DISC1, NDUFA13, UBA1, ZDHHC8, HCN1, PPP3CC, UQCRQ, TMTC1, NDUFB6, NDUFA3, NDUFS3, UBE2L3, PAK6, PRKACB, NDUFA12, NDUFC1, APAF1, PINK1, GPR37, NOTCH4, NAB2, DRD2, PRKD1, AKT1, COX7B, NDUFA6, GNAL, BDNF, SLC18A1, NDUFAB1, SNCAIP, COXFA4, HTRA2, PRKACA, NDUFS7, ADCY5, CASP3, PTGIS, UBE2J2, NDUFS6, COX8C, VDAC2, UBE2J1, GNAI1, CNTN4, MAD1L1, COXFA4L2, NDUFB2, NDUFC2, UQCR10, UBE2G2, NDUFB3, NDUFA10, SNCA, NDUFB7, COX6B1, NDUFA2, COX6C, LRRK2, NDUFA9, SDHA, COMT, FES, ADORA2A, UQCR11, SLC25A4, UBA7, PARK7, DRD1, NDUFB10, UQCRFS1, NDUFV1, SATB2, UQCRH, SDHC, HTR2A, APOL2, TNF, NDUFA7, UBE2L6, NDUFB4, UBB, SHMT2, RGS6, DAO, CYCS, NDUFA1, UCHL1, CASP9, NDUFB9, NDUFS8, APOL4, UQCRB, PRKACG, NDUFV2, ETF1, EPC2, COX6B2, UQCRC1, SLC18A2, SDHD, VDAC1, NDUFA11, NDUFB1, NDUFS4, GNAI2, PPIF, NLGN4X, NFATC3, CLCN3, SLC1A1, NDUFB8, GNAI3, CUL3, APP, CYC1, COX7C, UBE2G1, RERE, VIPR2, CACNB2, NRG1, SLC25A6, PRRG2, VDAC3, ADAMTSL3, RAB3A, MLH1, VRK2, UBQLN1, TCF4, SRPK2, LAMA4, ARFGAP1, FCGBP, MCAM, APOC3, CFI, C3, A2M, SCZD7, SMG6, TPSG1, CACNA1I, OTUD7B, UQCRC2, SLC25A5, ZNF804A, AMBRA1, APC
Automatic matches of the figure's words to Mus musculus gene names (unchecked): Shank3, Rgs4, Ndufb11, Ndufs5, Ndufs1, Grm3, Dtnbp1, Snap91, Ndufs2, Gigyf2, Nrgn, Apoe, Ndufv3, Stag1, Dpyd, Syn2, Rtn4r, Drd4, Disc1, Ndufa13, Uba1, Zdhhc8, Hcn1, Ppp3cc, Uqcrq, Tmtc1, Ndufb6, Ndufa3, Ndufs3, Ube2l3, Pak6, Prkacb, Ndufa12, Ndufc1, Apaf1, Pink1, Gpr37, Notch4, Nab2, Drd2, Prkd1, Akt1, Cox7b, Ndufa6, Gnal, Bdnf, Slc18a1, Ndufab1, Sncaip, Coxfa4, Htra2, Prkaca, Ndufs7, Adcy5, Casp3, Ptgis, Ube2j2, Ndufs6, Cox8c, Vdac2, Ube2j1, Gnai1, Cntn4, Mad1l1, Coxfa4l2, Ndufb2, Cox7b2, Ndufc2, Uqcr10, Ube2g2, Ndufb3, Ndufa10, Snca, Ndufb7, Cox6b1, Ndufa2, Cox6c, Lrrk2, Ndufa9, Sdha, Comt, Fes, Adora2a, Uqcr11, Slc25a4, Uba7, Park7, Drd1, Ndufb10, Uqcrfs1, Ndufv1, Satb2, Uqcrh, Sdhc, Htr2a, Tnf, Ndufa7, Ube2l6, Ndufb4, Ubb, Br, Shmt2, Rgs6, Dao, Cycs, Ndufa1, Uchl1, Casp9, Ndufb9, Ndufs8, Uqcrb, Ndufv2, Etf1, Epc2, Cox6b2, Uqcrc1, Slc18a2, Sdhd, Vdac1, Ndufa11, Ndufb1, Ndufs4, Gnai2, Ppif, Nfatc3, Clcn3, Slc1a1, Ndufb8, Gnai3, Cul3, App, Cyc1, Cox7c, Ube2g1, Rere, Vipr2, Cacnb2, Nrg1, Prrg2, Vdac3, Adamtsl3, Rab3a, Mlh1, Vrk2, Ubqln1, Tcf4, Srpk2, Lama4, Arfgap1, Fcgbp, Igl, Mcam, Apoc3, Cfi, C3, A2m, Smg6, Tpsg1, Cacna1i, Otud7b, Uqcrc2, Slc25a5, Ambra1, am, Aap, ap, Apc

Caption: Pathway analysis shows the identified proteins and their respective interactions. The identified proteins are shown in white nodes, interacting nodes in Parkinson’s disease pathway are highlighted in green, interacting nodes in the schizophrenia pathway are highlighted in red, and nodes that are common to both groups are highlighted in yellow. Direct interacting nodes are indicated by thick-bordered nodes. Interactions of the identified proteins are shown by grey lines.
